Curated chemical-gene interactions, Comparative Toxicogenomics Database
Organism: organism not stated

Interactions in context:
- the compound inhibits the reaction [Vitamin A results in increased activity of CASP3 protein] (PMID 17942326)
- the compound inhibits the reaction [Vitamin A results in increased activity of CASP7 protein] (PMID 17942326)
- the compound inhibits the reaction [2,2'-azobis(2-amidinopropane) results in increased oxidation of PTH protein] (PMID 19455640)

Effects on cell and tissue processes:
- the compound results in increased antioxidant activity (PMID 18343907)
- the compound inhibits the reaction [Vitamin A results in increased apoptotic process], in Sertoli Cells, Cells, Cultured (PMID 17942326)
- the compound results in increased cell redox homeostasis (PMID 27159630)
- [the compound results in increased cell redox homeostasis] which results in decreased abundance of perhydroxyl radical (PMID 27159630)

Compound: 6-hydroxy-2,5,7,8-tetramethylchroman-2-carboxylic acid (MeSH C010643)
